Glyoxylate cycle in Bradyrhizobium sp. (strain ORS 278)

Class: Carbohydrate metabolism

Sub-pathway: (S)-malate from isocitrate
Step 2 of 2: Malate synthase G, gene glcB (BRADO1059), UniProt A4YM47, EC 2.3.3.9
  glyoxylate + acetyl-CoA + H2O = (S)-malate + CoA + H(+) [RHEA:18181]
  Cofactors: Mg(2+)
  Location: Cytoplasm
  Evidence for the pathway: by sequence model
